LHX8 (Homo sapiens): relations recorded in Comparative Toxicogenomics Database
Pathway Commons computed the links between genes from records about chemicals. Many just mean that two genes share a chemical or a treatment in the cited papers.

LHX8 has its expression controlled by NOG [PMID 27188386].
LHX8 is affected by Arsenic [PMID 24525453, 25304211]; CGP 52608 [PMID 28238834]; aflatoxin B1 [PMID 20106945]; aldehyde [PMID 25014914]; all-trans-retinoic acid [PMID 16000160, 21934132]; amosite asbestos [PMID 29626692]; arsenite(3-) [PMID 23974009]; belinostat [PMID 26272509, 27188386]; benzo[a]pyrene [PMID 27901495]; butanal [PMID 26079696]; cisplatin [PMID 27392435]; crocidolite asbestos [PMID 29626692]; cyclosporin A [PMID 20106945, 27989131]; dorsomorphin [PMID 27188386]; entinostat [PMID 26272509, 27188386]; mercury dibromide [PMID 27188386]; p-chloromercuribenzoic acid [PMID 26272509, 27188386]; panobinostat [PMID 26272509, 27188386]; pentanal [PMID 26079696]; propanal [PMID 26079696]; sunitinib [PMID 31533062]; trichostatin A [PMID 24935251, 26272509, 27188386]; triclosan [PMID 30510588]; valproic acid [PMID 24383497, 24935251, 25979313, 26272509, 27188386].
LHX8 is in a complex with RORA.